MNXR122157: RXN-8137.c

Reaction: an epithionitrile (MNXM17511) + sulfate (MNXM58) = an N-(sulfonatooxy)alkenimidothioic acid with a terminal double bond (MNXM7047)
Not balanced or not checked.
EC numbers: 4.8.1.6 (N-(sulfonatooxy)alkenimidothioic acid sulfate-lyase (epithionitrile-forming))

The same reaction in each source database:
- MetaCyc RXN-8137: an N-(sulfonatooxy)alkenimidothioic acid with a terminal double bond => an epithionitrile + sulfate + H+
- ModelSEED rxn24646 (RXN-8137.c): Alkenyl-Thiohydroximate-O-Sulfates = Sulfate + EPITHIONITRILES
